EC 3.4.11.1: leucyl aminopeptidase (BRENDA) (part 6 of 19)
Reaction: release of an N-terminal amino acid, Xaa-/-Yaa-, in which Xaa is preferably Leu, but may be other amino acids including Pro although not Arg or Lys, and Yaa may be Pro. Amino acid amides and methyl esters are also readily hydrolysed, but rates on arylamides are exceedingly low

Metals and ions (continued):
- Mn2+ (Km is 0.00056 mM with substrate Cys-Gly, two ions per subunit, one exchangeable metal site can be occupied by Zn2+ or Mg2+, Co2+, or Mn2+, while the second, tight binding site can be occupied only by Zn2+ or Co2+, overview); Bos taurus [Cappiello 2006]
- Mn2+ (LAP activity is progressively enhanced by the addition of Mn2+ in the range of 0.001 mM to 1 mM); Paragonimus westermani [Song 2008]
- Mn2+ (PepA requires Mn2+ for full activity, 2 Mn2+ ions occupy the metal binding site); Vibrio cholerae [Lutfullah 2009]
- Mn2+ (about 2fold activation at 0.05 mM for the recombinant enzyme and about 4fold for the wild-type enzyme in cell extract, metallopeptidase); Schistosoma mansoni [McCarthy 2004]
- Mn2+ (about 4fold activation at 0.05 mM, metallopeptidase); Schistosoma japonicum [McCarthy 2004]
- Mn2+ (absolutely dependent on); Bos taurus [Cappiello 2004]
- Mn2+ (activates); Bos taurus, Escherichia coli, Sus scrofa, Solanum lycopersicum, Hordeum vulgare, Spinacia oleracea, Brassica sp., Schistosoma mansoni, Echinococcus granulosus [Ogata 1996, Gu 2000, Straeter 2004a, Walling 2004, Rinaldi 2009, Wu 2018, Maggioli 2018]
- Mn2+ (activates at 0.1-1 mM); Leishmania amazonensis [Morty 2002]
- Mn2+ (activates at 0.1-1.0 mM, inhibitory at 1.0-10 mM); Acanthamoeba castellanii [Lee 2015]
- Mn2+ (activates, LAP-A1); Solanum lycopersicum [Walling 2004]
- Mn2+ (activates, best divalent cation); Babesia gibsoni [Jia 2009]
- Mn2+ (activates, best metal ion); Toxoplasma gondii [Jia 2010]
- Mn2+ (activation); Sus scrofa, Bos taurus, Homo sapiens, Rattus norvegicus, Oryctolagus cuniculus, Proteus vulgaris, Brassica sp., trout, Streptomyces rimosus, Lactobacillus acidophilus, Aspergillus oryzae, Arabidopsis thaliana, Solanum lycopersicum, Fasciola hepatica [Delange 1971, Appel 1974, Lauffart 1988, Kohno 1986, Vitale 1986, Kohno 1985, Machuga 1984, Taylor 1982, Ledeme 1981, Nakadai 1973a, Nakadai 1973b, Stuart 1996, Nakadai 1973c, Hanson 1976, Jones 1972, Himmelhoch 1969, Hanson 1965, Bartling 1994, Gu 1999, Acosta 1998, Gibson 1991]
- Mn2+ (active site-bound); Leishmania major [Timm 2017]
- Mn2+ (activity is increased at 0.05 mM, inhibition at 0.5 mM); Morimus funereus [Bozic 2008]
- Mn2+ (addition of the ion prior to mixing with substrate increases activity up to 24fold); Plasmodium falciparum [Stack 2007]
- Mn2+ (binds at metal site 1); Plasmodium falciparum [Maric 2009]
- Mn2+ (dependent on); Bos taurus [Cappiello 2004]
- Mn2+ (enhance activity); Fasciola gigantica [Changklungmoa 2012]
- Mn2+ (enhances activity); Fasciola gigantica, Clonorchis sinensis, Mycoplasma hyopneumoniae [Changklungmoa 2012, Kang 2012, Jarocki 2015]
- Mn2+ (highly activating); Plasmodium vivax [Lee 2010]
- Mn2+ (inhibits activity); Burkholderia pseudomallei [Liew 2013]
- Mn2+ (maximal (5fold) activation at 0.5 mM or higher); Schizosaccharomyces pombe [Herrera-Camacho 2007]
- Mn2+ (maximal activation at 5 mM. 1849fold activation at 10 mM compared with non-metal ion-supplemented condition); Haemaphysalis longicornis [Hatta 2006]
- Mn2+ (maximum activity of the apoenzyme is observed in the presence of Mg2+, Mn2+, and Zn2+); Desulfurococcus amylolyticus [Slutskaya 2012]
- Mn2+ (required); Drosophila melanogaster [Laurinyecz 2019]
- Mn2+ (shows slight activation at 0.1 mM); Pagrus major [Wu 2008]
- Mn2+ (slight activation); Clonorchis sinensis [Deng 2012]
- Mn2+ (strong activation); Taenia pisiformis [Zhang 2018b]
- Na+ (activates at 10-20 mM); Aspergillus sojae [Nampoothiri 2005]
- Na+ (enhances activity); Burkholderia pseudomallei [Liew 2013]
- NaCl (activates); Pseudoalteromonas telluritireducens [Zhang 2018a]
- Ni2+ (493fold activation at 10 mM compared with non-metal ion-supplemented condition); Haemaphysalis longicornis [Hatta 2006]
- Ni2+ (activates); Toxoplasma gondii, Echinococcus granulosus [Jia 2010, Wu 2018]
- Ni2+ (activates at 0.1-1.0 mM, inhibitory at 1.0-10 mM); Acanthamoeba castellanii [Lee 2015]
- Ni2+ (activates at 1-10 mM); Leishmania amazonensis [Morty 2002]
- Ni2+ (activates slightly); Babesia gibsoni [Jia 2009]
- Ni2+ (activation); Lactobacillus acidophilus [Machuga 1984]
- Ni2+ (addition of the ion prior to mixing with substrate increases activity up to 10fold); Plasmodium falciparum [Stack 2007]
- Ni2+ (enhances activity); Schizosaccharomyces pombe [Herrera-Camacho 2007]
- Ni2+ (functional in the presence of, highest activity at pH 7); Staphylococcus aureus [Carroll 2013]
- Ni2+ (highly activating); Plasmodium vivax [Lee 2010]
- Zinc (zinc-metallopeptidase, contains the HEXXH motif); Homo sapiens [Hattori 2000]
- Zn2+; Sus scrofa, Bos taurus, Homo sapiens, Vibrio proteolyticus [Delange 1971, Taylor 1982, Himmelhoch 1969, Tholander 2007, Hernandez-Moreno 2015]
- Zn2+ (10 nM activates over 30%, inhibits above 0.005 mM); Morimus funereus [Bozic 2008]
- Zn2+ (11.4 gatom per mol); Sus scrofa [Ledeme 1981]
- Zn2+ (12.1fold activity increase at 1 mM); Cryptosporidium parvum [Kang 2011]
- Zn2+ (2 mM: 184.3% activity in crude enzyme solution); Aspergillus oryzae [Lin 2010]
- Zn2+ (2 mol of Zn2+ per mol of enzyme); Streptomyces hygroscopicus [Karadzic 2002]
- Zn2+ (258% activity increase at 1 mM); Aspergillus oryzae [Matsushita-Morita 2011]
- Zn2+ (4-6 gatom per mol); Vibrio proteolyticus, Sus scrofa [Prescott 1976, Ledeme 1981, Himmelhoch 1970]
- Zn2+ (6-12 gatom per mol); Bos taurus [Hanson 1976]
- Zn2+ (A-LAP ia a zinc-metallopeptidase); Homo sapiens [Mitsui 2004]
- Zn2+ (AP 28); Pseudomonas aeruginosa [Cahan 2001]
- Zn2+ (LAP contains two Zn2+ ions in the active site); Geobacillus kaustophilus [Chi 2008]
- Zn2+ (LAP enzyme activity is increased in the presence of 0.01 mM Zn2+); Paragonimus westermani [Song 2008]
- Zn2+ (Zn2+ seem to be its metal cofactor); Pagrus major [Wu 2008]
- Zn2+ (a zinc metallopeptidase); Homo sapiens, Danio rerio [Park 2014]
- Zn2+ (activates at 0.1-1.0 mM, inhibitory at 1.0-10 mM); Acanthamoeba castellanii [Lee 2015]
- Zn2+ (activates slightly); Babesia gibsoni [Jia 2009]
- Zn2+ (active site bound, coordination is mainly due to steric effects not electrostatic and/or electronic interactions, bimetallic complex, modeling, Ala333 is involved, functional study); Bos taurus [Erhardt 2002]
- Zn2+ (addition of the ion prior to mixing with substrate increases activity up to 4fold); Plasmodium falciparum [Stack 2007]
- Zn2+ (binds at metal sites 1 and 2); Plasmodium falciparum [Maric 2009]
- Zn2+ (bizinc hydrolase, zinc coordination and binding structure); Bos taurus [Erhardt 2005]
- Zn2+ (bound to the enzyme as native cofactor); Leishmania amazonensis [Morty 2002]
- Zn2+ (contains 4 mol of tightly bound Zn2+); Lactobacillus acidophilus [Machuga 1984]
- Zn2+ (enhances activity); Clonorchis sinensis [Kang 2012]
- Zn2+ (enzyme not functional in the presence of); Staphylococcus aureus [Carroll 2013]
- Zn2+ (highly activating); Plasmodium vivax [Lee 2010]
- Zn2+ (inhibitory at 10 mM, slightly activating at 1 mM); Leishmania amazonensis [Morty 2002]
- Zn2+ (inhibits activity); Burkholderia pseudomallei [Liew 2013]
- Zn2+ (leucine aminopeptidases (LAPs) are zinc-containing metalloproteinases); Homo sapiens [Wu 2019]
- Zn2+ (maximum activity of the apoenzyme is observed in the presence of Mg2+, Mn2+, and Zn2+); Desulfurococcus amylolyticus [Slutskaya 2012]
- Zn2+ (metallopeptidase); Homo sapiens, Sus scrofa, Bos taurus [Straeter 2004b]
- Zn2+ (metallopeptidase, bound by residues Asp347 and Glu429); Solanum lycopersicum [Walling 2004]
- Zn2+ (metallopeptidase, contains the conserved motif HEXXH(18X)E); Mus musculus [Yamazaki 2004]
- Zn2+ (putative binding residues are Asp347 and Glu429); Solanum lycopersicum [Gu 2002]
- Zn2+ (required); Schistosoma mansoni, Leishmania major, Trypanosoma brucei brucei, Trypanosoma cruzi marinkellei, Drosophila melanogaster [Maggioli 2018, Timm 2017, Laurinyecz 2019]
- Zn2+ (strong inhibitory effect); Clonorchis sinensis [Deng 2012]
- Zn2+ (two ions per subunit, one exchangeable metal site can be occupied by Zn2+ or Mg2+, Co2+, or Mn2+, while the second, tight binding site can be occupied only by Zn2+ or Co2+, overview); Bos taurus [Cappiello 2006]
- Zn2+ (zinc-containing metallopeptidase); Sus scrofa [Grembecka 2003]
- Zn2+ (zinc-metallopeptidase); Setaria cervi [Pokharel 2006]
- Zn2+ (zinc-metallopeptidase, two Zn2+ per protomer); Sus scrofa [Straeter 2004a]
- Zn2+ (zinc-metallopeptidase, two Zn2+ per protomer, the zinc bound at residue 488 can be exchanged for the less preferable Mn2+, Co2+, or Mg2+, dimetal site structure involving Asp332, Asp255, Asp273, Lys250, and Glu334 for binding of the two catalytic zinc ions, overview); Bos taurus [Ogata 1996]
- ZnCl2 (activating); Rattus norvegicus [Jösch 2003]

Activators (+):
- wounding induces LAP-A; Solanum tuberosum [Walling 2004]
- wounding induces LAP-A, which is also induced by salt- and water-stress, and pathogen attack; Solanum lycopersicum [Walling 2004]
- Ca2+; Lactococcus lactis subsp. lactis [Ye 2011]
- Co2+; Lactococcus lactis subsp. lactis [Ye 2011]
- concanavalin A (activation); Homo sapiens [Kohno 1985]
- DTT (slight activation); Schistosoma mansoni [Maggioli 2018]
- EGTA; Morimus funereus [Bozic 2003]
- EGTA (0.1-10 mM, 20% stimulation); Morimus funereus [Bozic 2008]
- ethanol; Morimus funereus [Bozic 2003]
- imidazole (20 mM, activates enzyme activity by 8%); Morimus funereus [Bozic 2008]
- interferon-gamma (induced by); Homo sapiens [Harris 1992]
- methanol; Morimus funereus [Bozic 2003]
- NaCl (activation); Bacillus sp. (in: Bacteria) [Lee 1998]
- phytohaemagglutinin (activation); Homo sapiens [Kohno 1985]

Inhibitors (-):
- computational inhibitor design; Sus scrofa [Grembecka 2003]
- de novo drug design, and structure-based virtual screening of the ZINC database and molecular docking study; Plasmodium vivax [Rout 2016]
- inhibition of enzymes from strains NRRL 6271 and NRRL 1988 by different metal ions at different concentrations, overview; Aspergillus sojae [Nampoothiri 2005]
- insensitive to chamostatin, E-64, leupeptin, pepstatin, aprotinin and puromycin; Pyrococcus horikoshii [Dura 2005]
- leupeptin, aprotinin, and pepstatin virtually have no effect on the enzyme activity; Desulfurococcus amylolyticus [Slutskaya 2012]
- methanol extracts of Ceropegia rupicola, Kniphofia sumarae, and Plectranthus cf. barbatus, and the aqueous extract of Pavetta longiflora show no inhibitory effect towards aminopeptidas N; Homo sapiens [Alasbahi 2008]
- method development for usage of human leucine aminopeptidase to evaluate the suppression of enzyme activity by an LAP3 inhibitor; Homo sapiens [Wu 2019]
- no inhibition by DTT and GSH, inhibition mechanisms; Leishmania amazonensis [Morty 2002]
- no inhibition by DTT, inhibition mechanisms; Leishmania donovani, Leishmania major [Morty 2002]
- no inhibition by EDTA; Schistosoma japonicum [McCarthy 2004]
- no inhibition by bestatin, EDTA, EGTA, PMSF, and DFP; Cannabis sativa [Arima 2000]
- no inhibition by epibestatin, and by E64, chymostatin, leupeptin, and antipain; Encephalitozoon cuniculi, Encephalitozoon hellem [Millership 2002]
- no or poor inhibition by 2 mM of iodoacetic acid, EDTA, EGTA, and citrate; Solanum tuberosum [Vujcic 2010]
- not inhibited by diisopropyl fluorophosphate, phenylmethylsulfonyl fluoride, 3,4-dichloroisocoumarin, tosyl-lysine chloromethylketone, N-methylmaleimide, phosphoramidon; Pseudomonas aeruginosa [Cahan 2001]
- the enzyme is puromycin-insensitive; Homo sapiens [Hattori 2004]
- the structures of LAP-A in its apo and holo forms and in complex with inhibitors are practically identical; Trypanosoma brucei brucei [Timm 2017]
- the structures of LAP-A in its apo and holo forms and in complex with inhibitors are practically identical. The apo LmLAP-A structure shows a completely ordered active site independent of metal or ligand binding; Leishmania major [Timm 2017]
- the structures of LAP-A in its apo and holo forms and in complex with inhibitors are practically identical. The apo TcLAP-A structure shows a completely ordered active site independent of metal or ligand binding; Trypanosoma cruzi marinkellei [Timm 2017]
- vascular endothelial growth factor-stimulated G1/S transition in endothelial cells inhibits the enzyme activity and/or expression leading to an arrest in G1 phase; Mus musculus [Yamazaki 2004]
- (4S)-4-amino-4,5-dihydro-2H-pyrazolo[3,4-f]quinoline-3-carboxylic acid; Plasmodium vivax [Rout 2016]
- (4S)-4-amino-7-methyl-4,5-dihydro-2H-pyrazolo[3,4-f]quinazoline-3-carboxylic acid; Plasmodium vivax [Rout 2016]
- (4S)-4-amino-8-ethyl-2,4,5,7-tetrahydropyrazolo[3,4-e]indazole-3-carboxylic acid; Plasmodium vivax [Rout 2016]
- (4S)-4-amino-9-methyl-4,5-dihydro-2H-pyrazolo[3,4-f]quinoline-3-carboxylic acid; Plasmodium vivax [Rout 2016]
- (4S)-4-amino-9-methyl-4,5-dihydro[1,2]oxazolo[5,4-f]quinoline-3-carboxylic acid; Plasmodium vivax [Rout 2016]
- (CH3)2CHCH2CH(NH2)CO-X (X: e.g. succinamide,-CH3,-CH2Cl); Vibrio proteolyticus [Prescott 1976]
- 1,10-phenanthroline; Vibrio proteolyticus, Gallus gallus, Homo sapiens, Streptomyces rimosus, Aspergillus oryzae, Solanum lycopersicum, Lingulodinium polyedra, Schistosoma mansoni, Fasciola hepatica, Bacillus sp. (in: Bacteria), Morimus funereus, Setaria cervi, Burkholderia pseudomallei [Prescott 1976, Ichishima 1989, Lauffart 1988, Kohno 1986, Vitale 1986, Nakadai 1973a, Nakadai 1973b, Nakadai 1973c, Gu 1999, Sankievicz 1999, Xu 1990, Acosta 1998, Lee 1998, Bozic 2003, Pokharel 2006, Liew 2013]
- 1,10-phenanthroline (0.25 mM: 17% activity, restored by Mn2+ and Ca2+); Trypanosoma cruzi [Cadavid-Restrepo 2011]
- 1,10-phenanthroline (0.5 mM, completely inhibited); Pseudomonas aeruginosa [Cahan 2001]
- 1,10-phenanthroline (1 mM, 38% inhibition); Schizosaccharomyces pombe [Herrera-Camacho 2007]
- 1,10-phenanthroline (16% inhibition at 1 mM, 77% at 10 mM); Plasmodium vivax [Lee 2010]
- 1,10-phenanthroline (3.3% activity at 0.2 mM); Eisenia fetida [Chen 2011]
- 1,10-phenanthroline (30.4% residual activity at 1 mM); Paragonimus westermani [Song 2008]
- 1,10-phenanthroline (31.1% residual activity at 0.2 mM); Pagrus major [Wu 2008]
- 1,10-phenanthroline (5.0 mM, 55% inhibition); Setaria cervi [Pokharel 2008]
- 1,10-phenanthroline (61.5% inhibition at 5 mM); Schistosoma japonicum [McCarthy 2004]
- 1,10-phenanthroline (7.2% residual activity at 1 mM); Cryptosporidium parvum [Kang 2011]
- 1,10-phenanthroline (71% inhibition at 5 mM); Schistosoma mansoni [McCarthy 2004]
- 1,10-phenanthroline (75% inhibition at 2 mM); Solanum tuberosum [Vujcic 2010]
- 1,10-phenanthroline (86.3% inhibition at 5 mM); Encephalitozoon cuniculi [Millership 2002]
- 1,10-phenanthroline (87.8% inhibition at 5 mM); Encephalitozoon hellem [Millership 2002]
- 1,10-phenanthroline (abolishes enzyme activity at 10 mM); Acanthamoeba castellanii [Lee 2015]
- 1,10-phenanthroline (inhibits SmLAP2); Schistosoma mansoni [Maggioli 2018]
- 1,10-phenanthroline (non-competitive); Morimus funereus [Bozic 2008]
- 1,10-phenanthroline (strong inhibition); Leishmania amazonensis, Leishmania donovani, Leishmania major, Streptomyces hygroscopicus [Morty 2002, Karadzic 2002]
- 1,7-phenanthroline (0.5 mM, 93% activity); Pseudomonas aeruginosa [Cahan 2001]
- 1,7-phenanthroline (slight inhibition); Leishmania amazonensis, Leishmania donovani, Leishmania major [Morty 2002]
- 1-butanol; Bos taurus, Sus scrofa [Delange 1971]
- 2,2'-dipyridyl; Aspergillus oryzae, Schistosoma mansoni [Nakadai 1973a, Nakadai 1973b, Xu 1990]
- 2-[(3-azaniumyl-2-hydroxy-4-phenylbutanoyl)amino]-4-methylpentanoate (the binding mode of the inhibitor is confirmed by a molecular dynamics (MD) simulation study, evaluation of the drug likeness); Plasmodium vivax [Rout 2016]
- 2-[[(1-amino-3-methylbutyl)hydroxyphosphinyl]methyl]-4-methylpentanoic acid ((R)-isomer and 1:1 ratio of the 2 diastereomers); Sus scrofa [Grembecka 2003]
- 2-[[(1-amino-4-phenylbutyl)hydroxyphosphinyl]methyl]-3-(4-hydroxyphenyl)propionic acid; Sus scrofa [Grembecka 2003]
- 2-[[(1-amino-4-phenylbutyl)hydroxyphosphinyl]methyl]-3-phenylpropionic acid; Sus scrofa [Grembecka 2003]
- 2-[[(1-amino-4-phenylbutyl)hydroxyphosphinyl]methyl]-4-methylpentanoic acid; Sus scrofa [Grembecka 2003]
- 2-amino-1,4-dihydro-2-isoquinolin-3-one; Bos taurus [Albrecht 2006]
- 2-mercaptoethanol; Aspergillus oryzae [Nakadai 1973a, Nakadai 1973b]

References:
[Ogata 1996] Ogata, K.; Ohno, R.; Morioka, S.; Terao, K. Further study on association of 5SrRNA-L5 protein complex and methionyl-tRNA to methionyl-tRNA synthetase in the macromolecular aminoacyl-tRNA synthetase complex (1996), J. Biochem., 120, 869-880.
[Delange 1971] Delange, R.J.; Smith, E.L. Leucine aminopeptidase and other N-terminal exopeptidases (1971), The Enzymes, 2nd Ed. (Boyer, P. D. , Lardy, H. , Myrbäck, K. , eds. ), 3, 81-118.
[Appel 1974] Appel, W. Aminopeptidasen und Aminosaeurearylamidasen (1974), Methods Enzym. Anal. , 3rd Ed. (Bergmeyer, H. U. , ed. ), 1, 987-1015.
[Prescott 1976] Prescott, J.M.; Wilkes, S.H. Aeromonas aminopeptidase (1976), Methods Enzymol., 45, 530-543.
[Ichishima 1989] Ichishima, E.; Yamagata, Y.; Chiba, H.; Sawaguchi, K.; Tanaka, T. Soluble and bound forms of aminopeptidase in hen's egg yolk (1989), Agric. Biol. Chem., 53, 1867-1872.
[Lauffart 1988] Lauffart, B.; McDermott, J.; Gibson, A.; Mantle, D. Purification and characterization of leucine aminopeptidase from human cerebral cortex (1988), Biochem. Soc. Trans., 16, 850-851.
[Kohno 1986] Kohno, H.; Kanda, S.; Kanno, T. Immunoaffininty purification and characterization of leucine aminopeptidase from human liver (1986), J. Biol. Chem., 61, 10744-10748.
[Vitale 1986] Vitale, L.; Renko, M.; Lenarcic, B.; Turk, V.; Pokorny, M. Streptomyces rimosus extracellular proteases (1986), Appl. Microbiol. Biotechnol., 23, 449-455.
[Kohno 1985] Kohno, H.; Kanno, T. Properties and activities of aminopeptidases in normal and mitogen-stimulated human lymphocytes (1985), Biochem. J., 226, 59-65.
[Harris 1992] Harris, C.A.; Hunte, B.; Krauss, M.R.; Taylor, A.; Epstein, L.B. Induction of leucine aminopeptidase by interferon-gamma (1992), J. Biol. Chem., 267, 6865-6869.
[Machuga 1984] Machuga, E.J.; Ives, D.H. Isolation and characterization of an aminopeptidase from Lactobacillus acidophilus (1984), Biochim. Biophys. Acta, 789, 26-36.
[Taylor 1982] Taylor, A.; Sawan, S.; James, T.L. Structural aspects of the inhibitor complex formed by N-(leucyl)-o-aminobenzenesulfonate and manganese with Zn2+-Mn2+ leucine aminopeptidase (EC 3.4.11.1) (1982), J. Biol. Chem., 257, 11571-11576.
[Ledeme 1981] Ledeme, N.; Hennon, G.; Vincent-Fiquet, O.; Plaquet, R. Purification and enzymatic properties of an L-leucine aminopeptidase from swine liver (1981), Biochim. Biophys. Acta, 660, 262-270.
[Nakadai 1973a] Nakadai, T.; Nasuno, S.; Iguchi, N. Purification and properties of leucine aminopeptidase I from Aspergillus oryzae (1973), Agric. Biol. Chem., 37, 757-765.
[Nakadai 1973b] Nakadai, T.; Nasuno, S.; Iguchi, N. Purification and properties of leucine aminopeptidase II from Aspergillus oryzae (1973), Agric. Biol. Chem., 37, 767-774.
[Stuart 1996] Stuart, D.D.; Doughty, M.J. In vitro UVB irradiation of bovine crystalline lens causes cell damage and reduction in leucine aminopeptidase activity in lens epithelium (1996), J. Photochem. Photobiol. B, Biol., 32, 81-87.
[Nakadai 1973c] Nakadai, T.; Nasuno, S.; Iguchi, N. Purification and properties of aminopeptidase III from Aspergillus oryzae (1973), Agric. Biol. Chem., 37, 775-782.
[Hanson 1976] Hanson, H.; Frohne, M. Crystalline leucine aminopeptidase from lens (1976), Methods Enzymol., 45, 504-521.
[Jones 1972] Jones, D.D.; Williams, G.; Prochazka, B. Multiple molecular forms of enzymes hydrolyzing L-leucyl-beta-naphtylamide during gestation (1972), Enzymologia, 43, 325-332.
[Himmelhoch 1970] Himmelhoch, S.R. Leucine aminopeptidase from swine kidney (1970), Methods Enzymol., 19, 508-513.
[Himmelhoch 1969] Himmelhoch, S.R. Leucine aminopeptidase: A zinc metalloenzyme (1969), Arch. Biochem. Biophys., 134, 597-602.
[Hanson 1965] Hanson, H.; Glaesser, D.; Kirschke, H. Leucinaminopeptidase aus Rinderaugenlinsen (1965), Hoppe-Seyler's Z. Physiol. Chem., 340, 107-125.
[Bartling 1994] Bartling, D.; Nosek, J. Molecular and immunological characterization of leucine aminopeptidase in Arabidopsis thaliana: A new antibody suggests a semi-constitutive regulation of aphylogenetically old enzyme (1994), Plant Sci., 9, 199-209.
[Gu 1999] Gu, Y.Q.; Holzer, F.M.; Walling, L. Overexpression, purification and biochemical characterization of the wound-induced leucine aminopeptidase of tomato (1999), Eur. J. Biochem., 263, 726-735.
[Sankievicz 1999] Sankievicz, D.; Colepicolo, P. A new member of the leucyl aminopeptidase family purified and identified from a marine unicellular algae (1999), Biochem. Biophys. Res. Commun., 262, 557-561.
[Xu 1990] Xu, Y.Z.; Shawar, S.M.; Dresden, M.H. Schistosoma mansoni: Purification and characterization of a membrane-associated leucine aminopeptidase (1990), Exp. Parasitol., 70, 124-133.
[Acosta 1998] Acosta, D.; Goni, F.; Carmona, C. Characterization and partial purification of a leucine aminopeptidase from Fasciola hepatica (1998), J. Parasitol., 84, 1-7.
[Lee 1998] Lee, G.D.; Chun, S.S.; Kho, Y.H.; Chun, H.K. Purification and properties of an extracellular leucine aminopeptidase from the Bacillus sp. N2 (1998), J. Appl. Microbiol., 84, 561-566.
[Gibson 1991] Gibson, A.M.; Biggins, J.A.; Lauffart, B.; Mantle, D.; McDermott, J.R. Human brain leucyl aminopeptidase: Isolation, characterization and specificity against some neuropeptide (1991), Neuropeptides, 19, 163-168.
[Cappiello 2004] Cappiello, M.; Lazzarotti, A.; Buono, F.; Scaloni, A.; D'ambrosio, C.; Amodeo, P.; Mendez, B.L.; Pelosi, P.; Del Corso, A.; Mura, U. New role for leucyl aminopeptidase in glutathione turnover (2004), Biochem. J., 378, 35-44.
[Jösch 2003] Jösch, C.; Klotz, L.O.; Sies, H. Identification of cytosolic leucyl aminopeptidase (EC 3.4.11.1) as the major cysteinylglycine-hydrolysing activity in rat liver (2003), Biol. Chem., 384, 213-218.
[Erhardt 2002] Erhardt, S.; Weston, J. Development of a working model of the active site in bovine lens leucine aminopeptidase: a density functional investigation (2002), ChemBioChem, 3, 101-104.
[Bozic 2003] Bozic, N.; Vuicic, Z.; Nenadovic, V.; Ivanovic, J. Partial purification and characterization of midgut leucyl aminopeptidase of Morimus funereus (coleoptera: cerambycidae) larvae (2003), Comp. Biochem. Physiol. B, 134, 231-241.
[Gu 2000] Gu, Y.Q.; Walling, L.L. Specificity of the wound-induced leucine aminopeptidase (LAP-A) of tomato. Activity on dipeptide and tripeptide substrates (2000), Eur. J. Biochem., 267, 1178-1187.
[Gu 2002] Gu, Y.Q.; Walling, L.L. Identification of residues critical for activity of the wound-induced leucine aminopeptidase (LAP-A) of tomato (2002), Eur. J. Biochem., 269, 1630-1640.
[Hattori 2000] Hattori, A.; Kitatani, K.; Matsumoto, H.; Miyazawa, S.; Rogi, T.; Tsuruoka, N.; Mizutani, S.; Natori, Y.; Tsujimoto, M. Characterization of recombinant human adipocyte-derived leucine aminopeptidase expressed in chinese hamster ovary cells (2000), J. Biochem., 128, 755-762.
[Morty 2002] Morty, R.E.; Morehead, J. Cloning and characterization of a leucyl aminopeptidase from three pathogenic Leishmania species (2002), J. Biol. Chem., 29, 26057-26065.
[Karadzic 2002] Karadzic, I.; Izrael, L.; Gojgic-Cvijovic, G.; Vujcic, Z. Leucine aminopeptidase from Streptomyces hygroscopicus is controlled by a low molecular weight inhibitor (2002), J. Biosci. Bioeng., 94, 309-314.
[Grembecka 2003] Grembecka, J.; Mucha, A.; Cierpicki, T.; Kafarski, P. The most potent organophosphorus inhibitors of leucine aminopeptidase. Structure-based design, chemistry, and activity (2003), J. Med. Chem., 46, 2641-2655.
[Cappiello 2006] Cappiello, M.; Alterio, V.; Amodeo, P.; Del Corso, A.; Scaloni, A.; Pedone, C.; Moschini, R.; De Donatis, G.M.; De Simone, G.; Mura, U. Metal ion substitution in the catalytic site greatly affects the binding of sulfhydryl-containing compounds to leucyl aminopeptidase (2006), Biochemistry, 45, 3226-3234.
[Mitsui 2004] Mitsui, T.; Nomura, S.; Itakura, A.; Mizutani, S. Role of aminopeptidases in the blood pressure regulation (2004), Biol. Pharm. Bull., 27, 768-771.
[Hattori 2004] Hattori, A.; Tsujimoto, M. Processing of antigenic peptides by aminopeptidases (2004), Biol. Pharm. Bull., 27, 777-780.
[Arima 2000] Arima, K.; Uchikoba, T.; Shimada, M.; Yonezawa, H.; Kaneda, M. Purification and some properties of an aminopeptidase from the seeds of Cannabis sativa (2000), Biosci. Biotechnol. Biochem., 64, 1055-1057.
[Yamazaki 2004] Yamazaki, T.; Akada, T.; Niizeki, O.; Suzuki, T.; Miyashita, H.; Sato, Y. Puromycin-insensitive leucyl-specific aminopeptidase (PILSAP) binds and catalyzes PDK1, allowing VEGF-stimulated activation of S6K for endothelial cell proliferation and angiogenesis (2004), Blood, 104, 2345-2352.
[Pokharel 2006] Pokharel, D.R.; Rai, R.; Kumar, P.; Chaturvedi, C.M.; Rathaur, S. Tissue localization of collagenase and leucine aminopeptidase in the bovine filarial parasite Setaria cervi (2006), Filaria J., 5, DOI:10.1186/1475-2883-5-7.
[Straeter 2004a] Straeter, N.; Lipscomb, W.N. Leucine aminopeptidase (2004), Handbook of Metalloproteins (Messerschmidt, A. ; Huber R. Wieghardt, K. ; Poulos, T. , eds. ) Wiley, 3, 199-207.
[Straeter 2004b] Straeter, N.; Lipscomb, W.N. Leucyl aminopeptidase (animal) (2004), Handbook of Proteolytic Enzymes (2nd Edition), 1, 896-901.
[Walling 2004] Walling, L.L. Leucyl aminopeptidase (plant) (2004), Handbook of Proteolytic Enzymes (2nd Edition), 1, 901-905.
[McCarthy 2004] McCarthy, E.; Stack, C.; Donnelly, S.M.; Doyle, S.; Mann, V.H.; Brindley, P.J.; Stewart, M.; Day, T.A.; Maule, A.G.; Dalton, J.P. Leucine aminopeptidase of the human blood flukes, Schistosoma mansoni and Schistosoma japonicum (2004), Int. J. Parasitol., 34, 703-714.
[Erhardt 2005] Erhardt, S.; Jaime, E.; Weston, J. A water sluice is generated in the active site of bovine lens leucine aminopeptidase (2005), J. Am. Chem. Soc., 127, 3654-3655.
[Cahan 2001] Cahan, R.; Axelrad, I.; Safrin, M.; Ohmann, D.E.; Kessler, E. A secreted aminopeptidase of Pseudomonas aeruginosa (2001), J. Biol. Chem., 276, 43645-43652.
[Millership 2002] Millership, J.J.; Chappell, C.; Okhuysen, P.C.; Snowden, K.F. Characterization of aminopeptidase activity from three species of microsporidia: Encephalitozoon cuniculi, Encephalitozoon hellem, and Vittaforma corneae (2002), J. Parasitol., 88, 843-848.
[Nampoothiri 2005] Nampoothiri, K.M.; Nagy, V.; Kovacs, K.; Szakacs, G.; Pandey, A. L-Leucine aminopeptidase production by filamentous Aspergillus fungi (2005), Lett. Appl. Microbiol., 41, 498-504.
[Pokharel 2008] Pokharel, D.R.; Rathaur, S. Purification and characterization of a leucine aminopeptidase from the bovine filarial parasite Setaria cervi (2008), Acta Trop., 106, 1-8.
[Albrecht 2006] Albrecht, S.; Defoin, A.; Salomon, E.; Tarnus, C.; Wetterholm, A.; Haeggstroem, J.Z. Synthesis and structure activity relationships of novel non-peptidic metallo-aminopeptidase inhibitors (2006), Bioorg. Med. Chem., 14, 7241-7257.
[Bozic 2008] Bozic, N.; Ivanovic, J.; Nenadovic, V.; Bergstroem, J.; Larsson, T.; Vujcic, Z. Purification and properties of major midgut leucyl aminopeptidase of Morimus funereus (Coleoptera, Cerambycidae) larvae (2008), Comp. Biochem. Physiol. B, 149, 454-462.
[Herrera-Camacho 2007] Herrera-Camacho, I.; Rosas-Murrieta, N.H.; Rojo-Dominguez, A.; Millan, L.; Reyes-Leyva, J.; Santos-Lopez, G.; Suarez-Rendueles, P. Biochemical characterization and structural prediction of a novel cytosolic leucyl aminopeptidase of the M17 family from Schizosaccharomyces pombe (2007), FEBS J., 274, 6228-6240.
[Hatta 2006] Hatta, T.; Kazama, K.; Miyoshi, T.; Umemiya, R.; Liao, M.; Inoue, N.; Xuan, X.; Tsuji, N.; Fujisaki, K. Identification and characterisation of a leucine aminopeptidase from the hard tick Haemaphysalis longicornis (2006), Int. J. Parasitol., 36, 1123-1132.
[Stack 2007] Stack, C.M.; Lowther, J.; Cunningham, E.; Donnelly, S.; Gardiner, D.L.; Trenholme, K.R.; Skinner-Adams, T.S.; Teuscher, F.; Grembecka, J.; Mucha, A.; Kafarski, P.; Lua, L.; Bell, A.; Dalton, J.P. Characterization of the Plasmodium falciparum M17 leucyl aminopeptidase. A protease involved in amino acid regulation with potential for antimalarial drug development (2007), J. Biol. Chem., 282, 2069-2080.
[Tholander 2007] Tholander, F.; Haeggstroem, J.Z. Assay for rapid analysis of the tri-peptidase activity of LTA4 hydrolase (2007), Proteins, 67, 1113-1118.
[Chi 2008] Chi, M.C.; Ong, P.L.; Hsu, W.H.; Chen, Y.H.; Huang, H.B.; Lin, L.L. Role of the invariant Asn345 and Asn435 residues in a leucine aminopeptidase from Bacillus kaustophilus as evaluated by site-directed mutagenesis (2008), Int. J. Biol. Macromol., 43, 481-487.
[Wu 2008] Wu, G.P.; Cao, M.J.; Chen, Y.; Liu, B.X.; Su, W.J. Leucine aminopeptidase from red sea bream (Pagrus major) skeletal muscle: purification, characterization, cellular location, and tissue distribution (2008), J. Agric. Food Chem., 56, 9653-9660.
[Song 2008] Song, S.M.; Park, J.H.; Kim, J.; Kim, S.I.; Hong, Y.C.; Kong, H.H.; Chung, D.I. Identification and characterization of Paragonimus westermani leucine aminopeptidase (2008), Parasitol. Int., 57, 334-341.
[Alasbahi 2008] Alasbahi, R.; Melzig, M.F. Screening of some Yemeni medicinal plants for inhibitory activity against peptidases (2008), Pharmazie, 63, 86-88.
[Lutfullah 2009] Lutfullah, G.; Azhar, N.; Amin, F.; Khan, Z.; Azim, M.K.; Shouqat, K.; Noor, S.; Ali, R. Structural bioinformatics of Vibrio cholerae aminopeptidase A (PepA) monomer (2009), Protein Pept. Lett., 16, 36-45.
[Maric 2009] Maric, S.; Donnelly, S.M.; Robinson, M.W.; Skinner-Adams, T.; Trenholme, K.R.; Gardiner, D.L.; Dalton, J.P.; Stack, C.M.; Lowther, J. The M17 leucine aminopeptidase of the malaria parasite Plasmodium falciparum: importance of active site metal ions in the binding of substrates and inhibitors (2009), Biochemistry, 48, 5435-5439.
[Vujcic 2010] Vujcic, Z.; Loncar, N.; Dojnov, B.; Milovanovic, A.; Vujcic, M.; Bozic, N. Characterisation of leucyl aminopeptidase from Solanum tuberosum tuber (2010), Food Chem., 121, 418-423.
[Rinaldi 2009] Rinaldi, G.; Morales, M.E.; Alrefaei, Y.N.; Cancela, M.; Castillo, E.; Dalton, J.P.; Tort, J.F.; Brindley, P.J. RNA interference targeting leucine aminopeptidase blocks hatching of Schistosoma mansoni eggs (2009), Mol. Biochem. Parasitol., 167, 118-126.
[Jia 2010] Jia, H.; Nishikawa, Y.; Luo, Y.; Yamagishi, J.; Sugimoto, C.; Xuan, X. Characterization of a leucine aminopeptidase from Toxoplasma gondii (2010), Mol. Biochem. Parasitol., 170, 1-6.
[Lee 2010] Lee, J.Y.; Song, S.M.; Seok, J.W.; Jha, B.K.; Han, E.T.; Song, H.O.; Yu, H.S.; Hong, Y.; Kong, H.H.; Chung, D.I. M17 leucine aminopeptidase of the human malaria parasite Plasmodium vivax (2010), Mol. Biochem. Parasitol., 170, 45-48.
[Jia 2009] Jia, H.; Terkawi, M.A.; Aboge, G.O.; Goo, Y.K.; Luo, Y.; Li, Y.; Yamagishi, J.; Nishikawa, Y.; Igarashi, I.; Sugimoto, C.; Fujisaki, K.; Xuan, X. Characterization of a leucine aminopeptidase of Babesia gibsoni (2009), Parasitology, 136, 945-952.
[Lin 2010] Lin, S.; Chen, L.; Wen, C.; Chu, W. Extracellular leucine aminopeptidase produced by Aspergillus oryzae LL1 and LL2 (2010), Afr. J. Microbiol. Res., 4, 158-168.
[Cadavid-Restrepo 2011] Cadavid-Restrepo, G.; Gastardelo, T.; Faudry, E.; De Almeida, H.; Bastos, I.; Negreiros, R.; Lima, M.; Assump?ß?£o, T.; Almeida, K.; Ragno, M.; Ebel, C.; Ribeiro, B.; Felix, C.; Santana, J. The major leucyl aminopeptidase of Trypanosoma cruzi (LAPTc) assembles into a homohexamer and belongs to the M17 family of metallopeptidases (2011), BMC Biochem., 12, 46.
[Matsushita-Morita 2011] Matsushita-Morita, M.; Tada, S.; Suzuki, S.; Hattori, R.; Marui, J.; Furukawa, I.; Yamagata, Y.; Amano, H.; Ishida, H.; Takeuchi, M.; Kashiwagi, Y.; Kusumoto, K. Overexpression and characterization of an extracellular leucine aminopeptidase from Aspergillus oryzae (2011), Curr. Microbiol., 62, 557-564.
[Ye 2011] Ye, X.; Ng, T. Purification and characterisation of a leucine aminopeptidase from Lactococcus lactis subsp. lactis cultured in skim milk (2011), Int. Dairy J., 21, 501-503.
[Kang 2011] Kang, J.; Ju, H.; Sohn, W.; Na, B. Molecular cloning and characterization of a M17 leucine aminopeptidase of Cryptosporidium parvum (2011), Parasitology, 138, 682-690.
[Chen 2011] Chen, S.; Cao, M.; Su, W.; Wu, G. Purification and characterization of a novel leucine aminopeptidase from the earthworm Eisenia foetida (2011), Process Biochem., 46, 1641-1648.
[Dura 2005] Dura, M.A.; Receveur-Brechot, V.; Andrieu, J.P.; Ebel, C.; Schoehn, G.; Roussel, A.; Franzetti, B. Characterization of a TET-like aminopeptidase complex from the hyperthermophilic archaeon Pyrococcus horikoshii (2005), Biochemistry, 44, 3477-3486.
[Slutskaya 2012] Slutskaya, E.S.; Bezsudnova, E.Y.; Mardanov, A.V.; Gumerov, V.M.; Rakitina, T.V.; Popov, V.O.; Lipkin, V.M. Characterization of a novel M42 aminopeptidase from crenarchaeon Desulfurococcus kamchatkensis (2012), Dokl. Biochem. Biophys., 442, 30-32.
[Carroll 2013] Carroll, R.K.; Veillard, F.; Gagne, D.T.; Lindenmuth, J.M.; Poreba, M.; Drag, M.; Potempa, J.; Shaw, L.N. The Staphylococcus aureus leucine aminopeptidase is localized to the bacterial cytosol and demonstrates a broad substrate range that extends beyond leucine (2013), Biol. Chem., 394, 791-803.
[Liew 2013] Liew, S.M.; Tay, S.T.; Puthucheary, S.D. Enzymatic and molecular characterisation of leucine aminopeptidase of Burkholderia pseudomallei (2013), BMC Microbiol., 13, 110.
[Changklungmoa 2012] Changklungmoa, N.; Chaithirayanon, K.; Kueakhai, P.; Meemon, K.; Riengrojpitak, S.; Sobhon, P. Molecular cloning and characterization of leucine aminopeptidase from Fasciola gigantica (2012), Exp. Parasitol., 131, 283-291.
[Hernandez-Moreno 2015] Hernandez-Moreno, A.; Perdomo-Abundez, F.; Perez-Medina Martinez, V.; Luna-Barcenas, G.; Villasenor-Ortega, F.; Perez, N.; Lopez-Morales, C.; Flores-Ortiz, L.; Medina-Rivero, E. Structural and functional characterization of a recombinant leucine aminopeptidase (2015), J. Mol. Catal. B, 113, 39-46.
[Kang 2012] Kang, J.; Ju, H.; Ju, J.; Sohn, W.; Kim, T.; Bahk, Y.; Hong, S.; Na, B. Comparative biochemical and functional properties of two leucine aminopeptidases of Clonorchis sinensis (2012), Mol. Biochem. Parasitol., 182, 17-26.
[Deng 2012] Deng, C.; Sun, J.; Li, X.; Wang, L.; Hu, X.; Wang, X.; Chen, W.; Lv, X.; Liang, C.; Li, W.; Huang, Y.; Li, R.; Wu, Z.; Yu, X.; Xu, J. Molecular identification and characterization of leucine aminopeptidase 2, an excretory-secretory product of Clonorchis sinensis (2012), Mol. Biol. Rep., 39, 9817-9826.
[Jarocki 2015] Jarocki, V.M.; Santos, J.; Tacchi, J.L.; Raymond, B.B.; Deutscher, A.T.; Jenkins, C.; Padula, M.P.; Djordjevic, S.P. MHJ_0461 is a multifunctional leucine aminopeptidase on the surface of Mycoplasma hyopneumoniae (2015), Open biology, 5, 140175.
[Park 2014] Park, H.; Shim, J.S.; Kim, B.S.; Jung, H.J.; Huh, T.L.; Kwon, H.J. Purpurin inhibits adipocyte-derived leucine aminopeptidase and angiogenesis in a zebrafish model (2014), Biochem. Biophys. Res. Commun., 450, 561-567 .
[Rout 2016] Rout, S.; Mahapatra, R.K. In silico screening of novel inhibitors of M17 leucine amino peptidase (LAP) of Plasmodium vivax as therapeutic candidate (2016), Biomed. Pharmacother., 82, 192-201 .
[Zhang 2018a] Zhang, H.; Wang, H.; Liu, R.; Wang, L.; Song, L. Cloning and characterization of a leucine aminopeptidase from Pseudoalteromonas telluritireducens DSM 16098, a strain isolated from hydrothermal vents fluid (2018), Deep-Sea Res. Part I: Oceanogr. Res. Pap., 138, 114-121 .
[Wu 2019] Wu, H.; Jiang, W.; Li, B.; Yang, H.; Zhao, X.; Zhang, H.; Wang, S.; Peng, L.; Wang, L.; Wang, X.; Dai, G.; Fang, C. A new method to evaluate the enzyme-suppressing activity of a leucine aminopeptidase 3 inhibitor (2019), Drug Discov. Ther., 13, 17-21 .
[Zhang 2018b] Zhang, S.; Cai, X.; Luo, X.; Wang, S.; Guo, A.; Hou, J.; Wu, R. Molecular cloning and characterization of leucine aminopeptidase gene from Taenia pisiformis (2018), Exp. Parasitol., 186, 1-9 .
[Wu 2018] Wu, M.; Yan, M.; Xu, J.; Liang, Y.; Gu, X.; Xie, Y.; Jing, B.; Lai, W.; Peng, X.; Yang, G. Expression, tissue localization and serodiagnostic potential of Echinococcus granulosus leucine aminopeptidase (2018), Int. J. Mol. Sci., 19, 1063-1075 .
[Maggioli 2018] Maggioli, G.; Rinaldi, G.; Giaudrone, I.; Berasain, P.; Tort, J.F.; Brindley, P.J.; Carmona, C. Expression, purification and characterization of two leucine aminopeptidases of the blood fluke, Schistosoma mansoni (2018), Mol. Biochem. Parasitol., 219, 17-23 .
[Timm 2017] Timm, J.; Valente, M.; Garcixada-Caballero, D.; Wilson, K.; Gonzalez-Pacanowska, D. Structural characterization of acidic M17 leucine aminopeptidases from the TriTryps and evaluation of their role in nutrient starvation in Trypanosoma brucei (2017), mSphere, 2, e00226-17 .
[Laurinyecz 2019] Laurinyecz, B.; Vedelek, V.; Kovacs, A.L.; Szilasi, K.; Lipinszki, Z.; Slezak, C.; Darula, Z.; Juhasz, G.; Sinka, R. Sperm-leucylaminopeptidases are required for male fertility as structural components of mitochondrial paracrystalline material in Drosophila melanogaster sperm (2019), PLoS Genet., 15, e1007987 .
[Lee 2015] Lee, Y.R.; Na, B.K.; Moon, E.K.; Song, S.M.; Joo, S.Y.; Kong, H.H.; Goo, Y.K.; Chung, D.I.; Hong, Y. Essential role for an M17 leucine aminopeptidase in encystation of Acanthamoeba castellanii (2015), PLoS ONE, 10, e0129884 .